Organism: Photorhabdus laumondii subsp. laumondii (strain DSM 15139 / CIP 105565 / TT01) (Photorhabdus luminescens subsp. laumondii)

Sub-pathway: N-formimidoyl-L-glutamate from L-histidine
Step 1 of 3: Histidine ammonia-lyase, gene hutH (plu3192), UniProt Q7N296, EC 4.3.1.3
  L-histidine = trans-urocanate + NH4(+) [RHEA:21232]
  Location: Cytoplasm
  Evidence for the pathway: by sequence model
Step 2 of 3: Urocanate hydratase, gene hutU (plu3193), UniProt Q7N295, EC 4.2.1.49
  4-imidazolone-5-propanoate = trans-urocanate + H2O [RHEA:13101]
  Cofactors: NAD(+)
  Location: Cytoplasm
  Evidence for the pathway: by sequence model
Step 3 of 3: Imidazolonepropionase, gene hutI (plu3197), UniProt Q7N291, EC 3.5.2.7
  4-imidazolone-5-propanoate + H2O = N-formimidoyl-L-glutamate [RHEA:23660]
  Cofactors: Zn(2+), Fe(3+)
  Location: Cytoplasm
  Function: Catalyzes the hydrolytic cleavage of the carbon-nitrogen bond in imidazolone-5-propanoate to yield N-formimidoyl-L-glutamate. It is the third step in the universal histidine degradation pathway.
  Evidence for the pathway: by sequence model

Sub-pathway: L-glutamate from N-formimidoyl-L-glutamate (hydrolase route)
Step 1 of 1: Formimidoylglutamase, gene hutG (plu3196), UniProt P60110, EC 3.5.3.8
  N-formimidoyl-L-glutamate + H2O = formamide + L-glutamate [RHEA:22492]
  Cofactors: Mn(2+)
  Function: Catalyzes the conversion of N-formimidoyl-L-glutamate to L-glutamate and formamide.
  Evidence for the pathway: by sequence model

Pathway: L-histidine degradation into L-glutamate (amino-acid degradation) in Photorhabdus laumondii subsp. laumondii (strain DSM 15139 / CIP 105565 / TT01) (Photorhabdus luminescens subsp. laumondii).
